Members of one enzyme class:

- Acting on sulfur-sulfur bonds

These make up enzyme class EC 3.12.-.-: Hydrolases > Acting on sulfur-sulfur bonds.
